Curated chemical-gene interactions, Comparative Toxicogenomics Database
Organism: organism not stated

The compound results in decreased activity of protein:
- ABAT (PMID 6108224)

Compound: 4-amino-5-hexynoic acid (MeSH C013785)
